KCNJ15: innate immunity interactions
Curated in InnateDB. Organism: Homo sapiens.

KCNJ15 interacts with Il16 (physical association). two hybrid array, PMID 10479680; two hybrid, PMID 10479680; pull down, PMID 10479680
KCNJ15 physically interacts with SNTA1 (physical interaction). peptide array, PMID 15123239; unspecified method, PMID 15123239